Target: OMA1
Organism: Homo sapiens
Identifier: Q96E52
Protein name: Metalloendopeptidase OMA1, mitochondrial

Regulation collected from pathway and interaction resources:
- hsa-miR-15a-5p targets the mRNA of OMA1 [miRecords; PMID 18362358]
- hsa-miR-16 targets the mRNA of OMA1 [miRecords; PMID 18362358]

Intercellular roles and location: intracellular, transmembrane, transmembrane predicted